Reaction: 2'-hydroxychalcone = (2S)-flavanone
Mass and charge balanced.

The same reaction in each source database:
- KEGG: Flavanone <=> 2'-Hydroxychalcone
- ModelSEED: Flavanone = 2'-Hydroxychalcone
- ModelSEED: (2S)-Flavanone = 2'-Hydroxychalcone

Names: flavanone lyase (decyclizing); Flavanone lyase (decyclizing); R02898; chalcone isomerase
EC numbers: 5.5.1.6 (chalcone isomerase)
Source identifiers: KEGG R02898, ModelSEED rxn02075, ModelSEED rxn15378
MetaNetX MNXR107811
